EC 3.2.1.183: UDP-N-acetylglucosamine 2-epimerase (hydrolyzing)

Reaction catalysed:
- UDP-N-acetyl-alpha-D-glucosamine + H2O = aldehydo-N-acetyl-D-mannosamine + UDP + H(+)
Other names: UDP-N-acetylglucosamine 2-epimerase
Comments:
- The enzyme is found in mammalian liver, as well as in some pathogenic bacteria including Neisseria meningitidis and Staphylococcus aureus.
- It catalyzes the first step of sialic acid (N-acetylneuraminic acid) biosynthesis.
- The initial product formed is the alpha anomer, which rapidly mutarotates to a mixture of anomers.
- The mammalian enzyme is bifunctional and also catalyzes EC 2.7.1.60. cf. EC 5.1.3.14.
Class: Hydrolases (EC 3.-.-.-) > Glycosylases (EC 3.2.-.-) > Glycosidases, i.e. enzymes hydrolyzing O- and S-glycosyl compounds (EC 3.2.1.-)
Rhea reactions: UDP-N-acetyl-alpha-D-glucosamine + H2O = aldehydo-N-acetyl-D-mannosamine + UDP + H(+) (RHEA:30683)
Pathways recorded on its proteins:
- Amino-sugar metabolism; N-acetylneuraminate biosynthesis (4)
- Capsule biogenesis; capsule polysaccharide biosynthesis (1)

Swiss-Prot proteins (6 in 6 organisms):
- Campylobacter jejuni subsp. jejuni serotype O:6 (strain 81116 / NCTC 11828): HS6.10 (P0DY05)
- Cricetulus griseus (Chinese hamster) (Cricetulus barabensis griseus): GNE (Q7TQ49)
- Homo sapiens (Human): GNE (Q9Y223)
- Mus musculus (Mouse): Gne (Q91WG8)
- Neisseria meningitidis serogroup B (strain ATCC BAA-335 / MC58): siaA (H2VFI5)
- Rattus norvegicus (Rat): Gne (O35826)
